DMBT1
Organism: Homo sapiens

Complexes listed under this subunit:
DMBT1 x2 [PDB; PDB:6san, PDB:8j8t]